Reaction: H(+) (MNXM1) [side 1] + ADP (MNXM40333) [side 1] + gamma-cyclodextrin (MNXM737988) [side 1] + phosphate (MNXM9) [side 1] = ATP (MNXM3) [side 1] + gamma-cyclodextrin (MNXM737988) [side 2] + H2O (WATER) [side 1]
Mass and charge balanced. Transport between compartments.
Compounds:
- H(+) (MNXM1; mnx:PROTON), H, charge 1, SMILES [H+]
- ADP (MNXM40333; chebi:456216), C10H12N5O10P2, charge -3, SMILES NC1=NC=NC2=C1N=CN2[C@@H]1O[C@H](COP(=O)([O-])OP(=O)([O-])[O-])[C@@H](O)[C@H]1O
- gamma-cyclodextrin (MNXM737988; chebi:495056), C48H80O40, charge 0, SMILES OC[C@H]1O[C@@H]2O[C@H]3[C@H](O)[C@@H](O)[C@@H](O[C@H]4[C@H](O)[C@@H](O)[C@@H](O[C@H]5[C@H](O)[C@@H](O)[C@@H](O[C@H]6[C@H](O)[C@@H](O)[C@@H](O[C@H]7[C@H](O)[C@@H](O)[C@@H](O[C@H]8[C@H](O)[C@@H](O)[C@@H](O[C@H]9[C@H](O)[C@@H](O)[C@@H](O[C@H]1[C@H](O)[C@H]2O)O[C@@H]9CO)O[C@@H]8CO)O[C@@H]7CO)O[C@@H]6CO)O[C@@H]5CO)O[C@@H]4CO)O[C@@H]3CO
- phosphate (MNXM9; chebi:43474), HO4P, charge -2, SMILES [H]OP(=O)([O-])[O-]
- ATP (MNXM3; chebi:30616), C10H12N5O13P3, charge -4, SMILES NC1=NC=NC2=C1N=CN2[C@@H]1O[C@H](COP(=O)([O-])OP(=O)([O-])OP(=O)([O-])[O-])[C@@H](O)[C@H]1O
- H2O (WATER; mnx:WATER), H2O, charge 0, SMILES [H]O[H]

The same reaction in each source database:
- ModelSEED: H2O [inside] + ATP [inside] + cyclooctaamylose [outside] = ADP [inside] + Phosphate [inside] + H+ [inside] + cyclooctaamylose [inside]

Names: TRANS-RXNAVI-26732.ce.brachyexp.CPD-3783_CPD-3783

Source identifiers: ModelSEED rxn29754
MetaNetX MNXR178974
